Arsenic Trioxide
Bos taurus, Comparative Toxicogenomics Database, MeSH D000077237

Interactions in context:
- Arsenic Trioxide binds to and affects the folding of ALB protein (PMID 25863441)
- SMPD1 protein affects the reaction [Arsenic Trioxide results in increased abundance of Ceramides] (PMID 20061541)
